Organism: Herpetosiphon aurantiacus (strain ATCC 23779 / DSM 785 / 114-95)

Sub-pathway: 4-methyl-5-(2-phosphoethyl)-thiazole from 5-(2-hydroxyethyl)-4-methylthiazole
Step 1 of 1: Hydroxyethylthiazole kinase, gene thiM (Haur_2444), UniProt A9AZE0, EC 2.7.1.50
  5-(2-hydroxyethyl)-4-methylthiazole + ATP = 4-methyl-5-(2-phosphooxyethyl)-thiazole + ADP + H(+) [RHEA:24212]
  Cofactors: Mg(2+)
  Evidence for the pathway: by sequence model

Sub-pathway: thiamine phosphate from 4-amino-2-methyl-5-diphosphomethylpyrimidine and 4-methyl-5-(2-phosphoethyl)-thiazole
Step 1 of 1: Thiamine-phosphate synthase, gene thiE (Haur_2443), UniProt A9AZD9, EC 2.5.1.3
  2-[(2R,5Z)-2-carboxy-4-methylthiazol-5(2H)-ylidene]ethyl phosphate + 4-amino-2-methyl-5-(diphosphooxymethyl)pyrimidine + 2 H(+) = thiamine phosphate + CO2 + diphosphate [RHEA:47844]
  2-(2-carboxy-4-methylthiazol-5-yl)ethyl phosphate + 4-amino-2-methyl-5-(diphosphooxymethyl)pyrimidine + 2 H(+) = thiamine phosphate + CO2 + diphosphate [RHEA:47848]
  4-methyl-5-(2-phosphooxyethyl)-thiazole + 4-amino-2-methyl-5-(diphosphooxymethyl)pyrimidine + H(+) = thiamine phosphate + diphosphate [RHEA:22328]
  Cofactors: Mg(2+)
  Evidence for the pathway: by sequence model

Pathway: thiamine diphosphate biosynthesis (cofactor biosynthesis) in Herpetosiphon aurantiacus (strain ATCC 23779 / DSM 785 / 114-95).
